OSM (Homo sapiens): relations recorded in Comparative Toxicogenomics Database
This database curates links between chemicals and genes. Its gene-to-gene pairs are inferred by rule, often only because both genes are linked to the same chemical, so the cited papers may not show a direct effect.

OSM changes the state of AR [PMID 12114440]; CACNA1C; CREB1; IL1B; JAK1; JAK2; JAK3; MAPK1; MAPK3; MAPK8; MAPK9; STAT1; STAT3.
OSM controls expression of CCL2; CCN1; DSC1; DSG1; FLG; IL1B; IL6; KRT1; KRT10; LDLR [PMID 12524230]; PTEN; S100A7; SAA1; SAA2; TIMP1 [PMID 16467367].
OSM has its expression controlled by CCN1; HOXB13 [PMID 31878059].
OSM is affected by 2,2',4,4'-Tetrabromodiphenyl ether [PMID 23146750]; 2-(2-amino-3-methoxyphenyl)chromen-4-one [PMID 12114440, 21548952]; Arsenic [PMID 18039032]; Chitosamine [PMID 21219853]; Glucosamine [PMID 21219853]; N-ethylmaleimide [PMID 37193757]; PF-956980 [PMID 23968543]; PhIP [PMID 20816883]; SB 203580 [PMID 21548952]; Tungsten carbide [PMID 18078969]; U0126 [PMID 32076005]; acetylsalicylic acid [PMID 17303692]; anthra[1,9-cd]pyrazol-6(2H)-one [PMID 21548952]; antimonite [PMID 32076005]; aristolochic acid A [PMID 33212167]; arsenite(3-) [PMID 32076005]; baricitinib [PMID 23968543]; benzo[a]pyrene [PMID 30453624]; bicalutamide [PMID 12114440]; cadmium dichloride [PMID 12160620]; carboplatin [PMID 36536508]; cobalt atom [PMID 18078969]; erlotinib hydrochloride [PMID 24979617]; gemcitabine [PMID 24979617]; lipopolysaccharide [PMID 18192897].
OSM is affected by methylmercury chloride [PMID 31878059, 37193757]; nickel atom [PMID 24768652, 25583101]; oxaliplatin [PMID 36536508]; silicon dioxide [PMID 23806026]; simvastatin [PMID 20191585]; tofacitinib [PMID 21548952, 21937456, 23968543, 25252914]; valproic acid [PMID 29154799].
OSM is in a complex with HOXB13; LTBR.